DAB1: pathway-derived functional interactions
Reactome functional interaction network. Organism: Homo sapiens.

- DAB1 acts on [activation] AKT1, MAP1B, RAP1A.
- DAB1 is acted on by [activation, same complex, same reaction, shared input] LRP8, RELN, VLDLR.
- DAB1 is acted on by [catalysis, same complex, shared input] FYN.
- DAB1 is functionally linked, without direction, to [same complex, shared input] ARHGEF2, CRKL, GRIN2A, GRIN2B, ITGA3, ITGB1, MAP2K7, MAP3K11, MAPK8, MAPK8IP1, NCK2, PAFAH1B1, PAFAH1B2, PAFAH1B3, PIK3CA, PIK3R1, RAPGEF1, SH3KBP1.